N-(2-methyl-3-hydroxyphenyl)-5,8,11,14-eicosatetraenamide
Homo sapiens, Comparative Toxicogenomics Database, MeSH C462953

Interactions in context:
- N-(2-methyl-3-hydroxyphenyl)-5,8,11,14-eicosatetraenamide inhibits the reaction [anandamide binds to and results in increased activity of TRPV1 protein] (PMID 11278420)
